Relations of Homo sapiens BCL9 in PhosphoSitePlus, through Pathway Commons

BCL9 has its phosphorylation controlled by CDK1 [PMID 18669648, 21712546, 23312004, 23749302, 30217955].